NiFe(CO)(CN)2 cofactor biosynthesis

Organisms with evidence: Escherichia coli K-12
Source: MetaCyc

Identifier: PWY-8319
Synonyms: [NiFe]-hydrogenase cofactor biosynthesis
Pathway class: Enzyme Cofactor Biosynthesis
Expected taxonomic range: Bacteria; Archaea

Reactions in order:
1. carbamoyl phosphate + a HypE hydrogenase maturation protein + ATP + H2O => a HypE hydrogenase maturation protein-S-carboxamide + AMP + diphosphate + phosphate + H+ (EC 6.2.1.-; RXN0-6435)
   enzyme: carbamoyl--[HypE] ligase [Escherichia coli], encoded by hypF (b2712)
2. a HypE hydrogenase maturation protein-S-carboxamide + ATP => a HypE hydrogenase maturation protein-S-cyanate + ADP + phosphate + H+ (EC 4.2.1.M8; RXN-17943)
   enzyme: [HypE]-S-carboxamide dehydratase [Escherichia coli], encoded by hypE (b2730)
3. [HypC dimer]-Fe-CO2 + a HypD [NiFe]-hydrogenase maturation protein => a [HypC/HypD dimer]-Fe-CO2 + a HypC [NiFe]-hydrogenase maturation protein (RXN-22646)
   enzyme: Fe-(CN)2CO cofactor assembly scaffold protein HypD, gene not recorded
4. a [HypC/HypD dimer]-Fe-CO2 + ATP + 2 reduced one electron carrier => [HypC/HypD dimer]-Fe-CO + ADP + phosphate + 2 oxidized unknown electron carrier + H+ (RXN-22647)
   enzyme: Fe-(CN)2CO cofactor assembly scaffold protein HypD, gene not recorded
5. 2 HypE hydrogenase maturation protein-S-cyanate + [HypC/HypD dimer]-Fe-CO => [HypCDE]-Fe(CO)(CN)2 (RXN-22648)
   enzyme: [HypE]:[HypC/D] cyanotransferase, gene not recorded
   follows step 2
6. [HypCDE]-Fe(CO)(CN)2 + a [NiFe]-hydrogenase large subunit => {[NiFe]-hydrogenase large subunit}-Fe(CO)(CN)2 + a HypCDE trimer (RXN-22649)
   no enzyme is linked to this step in the database
7. Ni2+ + a HypB hydrogenase accessory protein + GTP + H2O => Ni-[HypB hydrogenase accessory protein] + GDP + phosphate + H+ (RXN-22956)
   enzyme: Ni2+ transfer to HypB, gene not recorded
8. Ni-[HypB hydrogenase accessory protein] + a HypA hydrogenase accessory protein => Ni-[HypA hydrogenase accessory protein] + a HypB hydrogenase accessory protein (RXN-22957)
   enzyme: Ni2+ insertion into hedrogenase large subunit, gene not recorded
9. Ni-[HypA hydrogenase accessory protein] + {[NiFe]-hydrogenase large subunit}-Fe(CO)(CN)2 => [NiFe]-hydrogenase large subunit with unformed NiFe(CO)(CN)2 cofactor + a HypA hydrogenase accessory protein (RXN-22650)
   enzyme: nickel insertion into hydrogenase large subunit, gene not recorded
   follows step 6
10. [NiFe]-hydrogenase large subunit with unformed NiFe(CO)(CN)2 cofactor + H2O => an oligopeptide + holo-[NiFe]-hydrogenase large subunit (EC 3.4.23.51; RXN-22655)
   enzyme: hydrogenase 3 maturation protease, gene not recorded

Genes (2): hypF, hypE
